ACOX3, acyl-CoA oxidase 3, pristanoyl (Homo sapiens)

Lipid-related gene in the LIPID MAPS Proteome Database (LMP001142). Gene ID 8310. UniProt O15254.

Synonyms: -
Alternate names: peroxisomal acyl-coenzyme A oxidase 3; BRCACox; pristanoyl-CoA oxidase; branched-chain acyl-CoA oxidase; acyl-Coenzyme A oxidase 3, pristanoyl
Map Location: 4p15.3
EC Number: 1.3.3.6
Summary: Acyl-Coenzyme A oxidase 3 also know as pristanoyl -CoA oxidase (ACOX3)is involved in the desaturation of 2-methyl branched fatty acids in peroxisomes. Unlike the rat homolog, the human gene is expressed in very low amounts in liver such that its mRNA was undetectable by routine Northern-blot analysis or its product by immunoblotting or by enzyme activity measurements. However the human cDNA encoding a 700 amino acid protein with a peroxisomal targeting C-terminal tripeptide S-K-L was isolated and is thought to be expressed under special conditions such as specific developmental stages or in a tissue specific manner in tissues that have not yet been examined. [provided by RefSeq, Jul 2008]
Catalytic Activity: Acyl-CoA + O(2) = trans-2,3-dehydroacyl-CoA + H(2)O(2).
Cofactor: Name=FAD; Xref=ChEBI
Function: Oxidizes the CoA-esters of 2-methyl-branched fatty acids.
Pathway: Lipid metabolism; peroxisomal fatty acid beta-oxidation.
Similarity: Belongs to the acyl-CoA oxidase family.
Subcellular Location: Peroxisome .
KEGG pathways: PPAR signaling pathway; Peroxisome; cAMP signaling pathway
GO function: acyl-CoA dehydrogenase activity (IEA); flavin adenine dinucleotide binding (IEA); pristanoyl-CoA oxidase activity (TAS); receptor binding (IPI)
GO process: cellular lipid metabolic process (TAS); fatty acid beta-oxidation using acyl-CoA oxidase (TAS); small molecule metabolic process (TAS)
GO component: membrane (IDA); mitochondrion (IEA); peroxisomal matrix (TAS); peroxisome (IDA)
Domains: Acyl-CoA dehydrogenase/oxidase C-terminal; Acyl-CoA dehydrogenase/oxidase, N-terminal and middle domain; Acyl-CoA oxidase; Acyl-CoA oxidase, C-terminal; Acyl-CoA oxidase/dehydrogenase, central domain